# MFS transporter, SIT family, siderophore-iron:H+ symporter
KEGG ortholog K08197
Symbol: ARN, SIT1

Functional classification
KEGG Orthology (KO) > Brite Hierarchies > Protein families: signaling and cellular processes > Transporters
Transporters > Major facilitator superfamily (MFS) > Metal transporters > Siderophore-iron transporter (SIT) family

Genes in model organisms
Saccharomyces cerevisiae (budding yeast): SIT1, ARN1, ARN2, ENB1

Cross-references
TC: 2.A.1.16

References
Lesuisse E et al. Siderophore-mediated iron uptake in Saccharomyces cerevisiae: the SIT1 gene encodes a ferrioxamine B permease that belongs to the major facilitator superfamily. Microbiology 144 ( Pt 12):3455-62 (1998) PMID:9884238
Moore RE et al. The mechanism of ferrichrome transport through Arn1p and its metabolism in Saccharomyces cerevisiae. Proc Natl Acad Sci U S A 100:5664-9 (2003) doi:10.1073/pnas.1030323100
Heymann P et al. Identification of a fungal triacetylfusarinine C siderophore transport gene (TAF1) in Saccharomyces cerevisiae as a member of the major facilitator superfamily. Biometals 12:301-6 (1999) doi:10.1023/A:1009252118050
Philpott CC et al. The response to iron deprivation in Saccharomyces cerevisiae: expression of siderophore-based systems of iron uptake. Biochem Soc Trans 30:698-702 (2002) doi:10.1042/bst0300698
